EC 2.7.1.90: diphosphate-fructose-6-phosphate 1-phosphotransferase (BRENDA) (part 4 of 6)
Reaction: diphosphate + D-fructose 6-phosphate = phosphate + D-fructose 1,6-bisphosphate

kcat:
- kcat values of mutant enzymes; Entamoeba histolytica [Deng 2000]
- 0.06 s-1 for D-fructose 6-phosphate (mutant M249I, pH 7.2, 30°C); Entamoeba histolytica [Wang 1998]
- 0.42 s-1 for D-fructose 6-phosphate (mutant M249L, pH 7.2, 30°C); Entamoeba histolytica [Wang 1998]
- 127 s-1 for D-fructose 6-phosphate (pH 7.0, 55°C); Acetivibrio thermocellus [Koendjbiharie 2020]
- 182 s-1 for D-fructose 6-phosphate (pH 7.0, 55°C); Pseudoclostridium thermosuccinogenes [Koendjbiharie 2020]
- 325 s-1 for D-fructose 6-phosphate (wild-type enzyme, pH 7.2, 30°C); Entamoeba histolytica [Wang 1998]
- 330 s-1 for D-fructose 6-phosphate (wild-type, pH 7.2, 30°C); Entamoeba histolytica [Deng 2000]
- 330 s-1 for diphosphate (wild-type, pH 7.2, 30°C); Entamoeba histolytica [Deng 2000]
- 49 s-1 for sedoheptulose 7-phosphate (pH 7.0, 55°C); Pseudoclostridium thermosuccinogenes [Koendjbiharie 2020]
- 80 s-1 for sedoheptulose 7-phosphate (pH 7.0, 55°C); Acetivibrio thermocellus [Koendjbiharie 2020]
- 83 s-1 for diphosphate (both reaction directions, pH 7.4, 30°C); Giardia intestinalis [Phillips 1995]
- 83 s-1 for diphosphate (substrate is a Mg2+-chelated complexe of diphosphate, not uncomplexed ligand); Giardia intestinalis [Phillips 1995]
- 83 s-1 for phosphate (both reaction directions); Giardia intestinalis [Phillips 1995]
- 83 s-1 for phosphate (pH 7.4, 30°C); Giardia intestinalis [Phillips 1995]
- 83 s-1 for phosphate (substrate is a Mg2+-chelated complexe of phosphate, not uncomplexed ligand); Giardia intestinalis [Phillips 1995]
- 92 s-1 for D-fructose 6-phosphate (mutant M249A, pH 7.2, 30°C); Entamoeba histolytica [Wang 1998]

kcat/KM:
- 2600 mM-1 s-1 for D-fructose 6-phosphate (pH 7.0, 55°C); Pseudoclostridium thermosuccinogenes [Koendjbiharie 2020]
- 2800 mM-1 s-1 for D-fructose 6-phosphate (pH 7.0, 55°C); Acetivibrio thermocellus [Koendjbiharie 2020]
- 460 mM-1 s-1 for sedoheptulose 7-phosphate (pH 7.0, 55°C); Pseudoclostridium thermosuccinogenes [Koendjbiharie 2020]
- 800 mM-1 s-1 for sedoheptulose 7-phosphate (pH 7.0, 55°C); Acetivibrio thermocellus [Koendjbiharie 2020]

Specific activity:
- 0.00016 µmol/min/mg (crude enzyme extract, phosphor donor in the forward reaction is diphosphate); Mesoplasma florum [Pollack 1986]
- 0.00021 µmol/min/mg (crude enzyme extract, phosphor donor in the forward reaction is ATP); Mesoplasma florum [Pollack 1986]
- 0.095 µmol/min/mg (freshly sliced tissue samples, i.e. wounded, in presence of fructose 2,6-bisphosphate); Solanum tuberosum [Teramoto 2000]
- 0.101 µmol/min/mg (sliced tissue samples, i.e. wounded, after 24 h, in presence of fructose 2,6-bisphosphate); Solanum tuberosum [Teramoto 2000]
- 0.136 µmol/min/mg (purified recombinant His-tagged enzyme); Entamoeba histolytica [Bruchhaus 1996]
- 0.2-0.6 µmol/min/mg (partially purified enzyme); Ananas comosus [Wieland Carnal 1979]
- 0.24 µmol/min/mg (partially purified native enzyme); Entamoeba histolytica [Bruchhaus 1996]
- 1.5 µmol/min/mg (partially purified enzyme); Triticum aestivum [Mahajan 1989]
- 1.72 µmol/min/mg (partially purified enzyme); Solanum lycopersicum [Kobayashi 1992]
- 10 µmol/min/mg (purified enzyme); Solanum tuberosum [Kruger 1987]
- 112 µmol/min/mg (37°C, pH 6.0); Entamoeba histolytica [Saavedra 2005]
- 12 µmol/min/mg (partially purified enzyme); Acholeplasma laidlawii [Pollack 1986]
- 12 µmol/min/mg (purified enzyme); Vigna radiata [Anderson 1982]
- 13.6 µmol/min/mg (partially purified enzyme); Solanum tuberosum [Rowntree 1992]
- 13.9 µmol/min/mg (pH 7.0, 25°C); Musa cavendishii [Turner 2003]
- 146 µmol/min/mg (purified enzyme); Giardia intestinalis [Li 1995]
- 2 µmol/min/mg (purified enzyme); Daucus carota [Wong 1988]
- 24.2 µmol/min/mg (partially purified enzyme); Rhodospirillum rubrum [Pfleiderer 1980]
- 24.4 µmol/min/mg (purified enzyme); Dictyoglomus thermophilum [Ding 1999]
- 245 µmol/min/mg (purified enzyme); Propionibacterium freudenreichii subsp. shermanii [O'Brien 1975]
- 26 µmol/min/mg (purified enzyme); Brassica nigra [Theodorou 1996]
- 278 µmol/min/mg (purified recombinant enzyme); Porphyromonas gingivalis [Arimoto 2002]
- 298 µmol/min/mg (37°C, pH 7.0); Entamoeba histolytica [Saavedra 2005]
- 3.5 µmol/min/mg (purified enzyme, assay temperature 50°C is not the temperature optimum); Thermoproteus tenax [Siebers 2001]
- 30.2 µmol/min/mg (purified enzyme); Solanum tuberosum [Podesta 2003]
- 36.3 µmol/min/mg (purified enzyme); Spinacia oleracea [Theodorou 2001]
- 4.23 µmol/min/mg; Saccharum hybrid cultivar [Groenewald 2007]
- 40 µmol/min/mg (partially purified enzyme); Entamoeba histolytica [Reeves 1976]
- 43.8 µmol/min/mg (forward reaction, purified enzyme, pH 7.7, in presence of fructose 2,6-bisphosphate); Ananas comosus [Tripodi 1997]
- 45.7 µmol/min/mg (purified enzyme); Entamoeba histolytica [Reeves 1974]
- 48.6 µmol/min/mg (purified enzyme); Oryza sativa [Enomoto 1992]
- 5.2 µmol/min/mg (purified enzyme, in presence of D-fructose 2,6-bisphosphate at 0.001 mM); Cucumis sativus [Botha 1986]
- 58 µmol/min/mg (synthesis of D-fructose 1,6-bisphosphate, pH 6.8, 25°C); Xanthomonas campestris pv. campestris [Frese 2014]
- 59 µmol/min/mg (synthesis of disphosphate, pH 6.8, 25°C); Xanthomonas campestris pv. campestris [Frese 2014]
- 6.5 µmol/min/mg (partially purified enzyme); Phaseolus vulgaris [Botha 1987]
- 65 µmol/min/mg (purified enzyme); Naegleria fowleri [Mertens 1993]
- 74-82 µmol/min/mg (purified enzyme); Vigna radiata [Bertagnolli 1986]
- 8.25 µmol/min/mg (purified enzyme); Ricinus communis [Kombrink 1984b]
- 8.4 µmol/min/mg (partially purified enzyme); Sansevieria trifasciata [Kowalczyk 1984]
- 8.47 µmol/min/mg (partially purified enzyme); Glycine max [Macdonald 1986]
- 8.9 µmol/min/mg (reverse reaction, purified enzyme, pH 7.7, in presence of fructose 2,6-bisphosphate); Ananas comosus [Tripodi 1997]

Function:
- malfunction (knock-out of pfk results in down-regulation of many genes in the central metabolic pathways on methanol); Methylotuvimicrobium alcaliphilum [Nguyen 2020]
- metabolism (PFP is important in carbohydrate metabolism); Arabidopsis thaliana [Lim 2009]
- metabolism (Prevotella copri is able to grow in minimal media containing xylose or hemicelluloses as the sole carbon source. The organism converts C5-sugars via the sedoheptulose-1,7-bisphosphate pathway (SBPP) to connect pentose metabolism with glycolysis. To circumvent the transaldolase reaction, Prevotella copri uses the combined catalysis of a pyrophosphate-dependent phosphofructokinase and a fructose-bisphosphate aldolase); Prevotella copri DSM 18205 [Garschagen 2020]
- metabolism (the enzyme is required for efficient methanotrophic growth of Methylotuvimicrobium alcaliphilum 20Z); Methylotuvimicrobium alcaliphilum [Nguyen 2020]
- metabolism (the pentose phosphate pathway of cellulolytic clostridia relies on pyrophosphate-dependent 6-phosphofructokinase instead of transaldolase); Acetivibrio thermocellus, Pseudoclostridium thermosuccinogenes [Koendjbiharie 2020]
- physiological function (an enzyme deletion mutant shows 1.9% of the wild-type activity); Xanthomonas campestris pv. campestris [Frese 2014]
- physiological function (expression of PFP inhibits triose phosphate to hexose phosphate recycling, and concomitantly increases hexose phosphate pools in the immature internodes); Saccharum spp. [van der Merwe 2010]
- physiological function (the isozymes play an adaptive role after Rhizoctonia solani infection); Oryza sativa [Mutuku 2012]
- physiological function (transgenic tobacco plants overexpressing the alpha-subunit do not show visible phenotype changes, while plants overexpressing the beta-subunit grow faster at the cost of reduced leaf size and sucrose content. Fructose content increases in growing plants compared with wild-type plants); Rhaphiolepis bibas [Qin 2014]
- physiological function (two phosphofructokinase and two diphosphate-fructose-6-phosphate-phosphotransferase transcripts accumulate during anoxic stress, whereas mRNA levels of four phosphofructokinase and three diphosphate-fructose-6-phosphate-phosphotransferase genes are decreased. The total specific activity of both phosphofructokinase and diphosphate-fructose-6-phosphate-phosphotransferase changes only slightly during a 24-h anoxia treatment. Expression of different isoforms and their catalytic properties may differ during normoxic and anoxic conditions and contribute to balanced glycolytic activity during the low-oxygen stress); Oryza sativa [Mustroph 2013]
- physiological function the seedling growth of the subunits Pfpalpha1/alpha2 and Pfpbeta1/beta2 double mutants and the Pfpalpha1/alpha2/beta1/beta2 quadruple mutant is severely retarded under salt and osmotic stress conditions compared with that of the wild type. In contrast, the vegetative growth of the wild type and Pfp mutants after the seedling stage is similarly affected by salt and osmotic stresses; Arabidopsis thaliana [Lim 2014]

Expression:
- the expression of PFP subunit genes increases in response to salt and osmotic stresses (up-regulated); Arabidopsis thaliana [Lim 2014]
- up-regulated (enzyme activity and mRNA expression in rice plants responding to Rhizoctonia solani infection is increases); Oryza sativa [Mutuku 2012]
- up-regulated (there is a large increase in transcript and protein levels of the alpha-regulatory subunit (but not catalytic beta-subunit) of the enzyme in Quality Protein Maize endosperm. The enzyme is also coinduced with heat shock proteins in maize roots in response to heat (12 h at 42°C), cold (12 h at 4°C), and the unfolded protein response stresses in the presence of 5 mM dithiothreitol); Zea mays [Guo 2012]
- up-regulated (transcript levels of alpha- and beta-subunits in the leaves of loquat seedlings are significantly enhanced after 3 h of treatment with 0.5, 1.0 and 1.5 M fructose or glucose); Rhaphiolepis bibas [Qin 2014]

Localisation:
- cell membrane; Rhaphiolepis bibas [Qin 2014]
- cytosol; Entamoeba histolytica, Acholeplasma laidlawii, Solanum tuberosum, Glycine max, Dictyoglomus thermophilum, Saccharum spp., Oryza sativa [Reeves 1974, Pollack 1986, Rowntree 1992, Macdonald 1986, Ding 1999, van der Merwe 2010, Mutuku 2012]
- cytosol (exclusively); Sansevieria trifasciata [Kowalczyk 1984]
- vacuole; Zea mays [Costa dos Santos 2003]

Source tissue:
- enzyme is completely replaced by an ATP-dependent phosphofructokinase, when cells grow on only one C1-carbon source, e.g. methanol; Amycolatopsis methanolica [Alves 2001]
- bulb; Allium cepa [Kruger 1987]
- cell culture; Giardia intestinalis [Li 1995, Phillips 1995]
- cell suspension culture; Glycine max, Brassica nigra [Macdonald 1986, Theodorou 1996]
- cotyledon; Pisum sativum, Acer saccharum [Kruger 1987]
- endosperm; Ricinus communis, Triticum aestivum, Zea mays [Kombrink 1984a, Kombrink 1984b, Kruger 1987, Mahajan 1989, Guo 2012]
- floral primordium (differentiated); Brassica oleracea [Kruger 1987]
- fruit; Musa cavendishii, Citrus sinensis [Turner 2003, Ferreyra 2006]
- fruit (mature green); Solanum lycopersicum [Kobayashi 1992]
- hypocotyl; Vigna radiata [Kruger 1987]
- internode (pyrophosphate: fructose 6-phosphate 1-phosphotransferase activity is successfully down-regulated in sugarcane using constitutively expressed antisense and untranslatable forms of the sugarcane PFP-beta gene. In young internodal tissue activity is reduced by up to 70% while no residual activity can be detected in mature tissues. The transgenic plants show no visible phenotype or significant differences in growth and development under greenhouse and field conditions. Both the immature and mature internodes of the transgenic plants have significantly higher fibre contents); Saccharum sp. [Groenewald 2008]
- internode (the amount of pyrophosphate: fructose-6-phosphate 1-phosphotransferase (PFP) activity in sugarcane internodal tissue is inversely correlated with sucrose content); Saccharum hybrid cultivar [Groenewald 2007]
- leaf; Sansevieria trifasciata, Ananas comosus, Spinacia oleracea, Triticum aestivum, Zea mays, Ricinus communis, Kalanchoe blossfeldiana, Arabidopsis thaliana [Kowalczyk 1987, Kowalczyk 1984, Wieland Carnal 1979, Rowntree 1992, Kruger 1987, Tripodi 1997, Theodorou 2001, Lim 2007, Lim 2009]
- leaf sheath; Oryza sativa [Mutuku 2012]
- mesocarp; Persea americana [Kruger 1987]
- radicle; Pisum sativum [Kruger 1987]
- root; Daucus carota, Zea mays [Wong 1988, Costa dos Santos 2003]
- root (tap root); Daucus carota [Kruger 1987]
- root (the enzyme is involved in the mobilization of sugar reserves in the taproots of cold- and drought-stressed plants by promoting the re-synthesis of transportable sucrose in taproots); Daucus carota [Kovacs 2007]
- seed (germinating); Vigna radiata, Cucumis sativus, Ricinus communis, Phaseolus vulgaris, Triticum aestivum [Ashihara 1984, Botha 1986, Kombrink 1984a, Kombrink 1984b, Botha 1987, Mahajan 1989, Anderson 1982]
- seedling; Oryza sativa [Enomoto 1992]
- stem; Phaseolus coccineus, Saccharum spp. [Kowalczyk 1987, van der Merwe 2010]
- trichome; Arabidopsis thaliana [Lim 2007]
- trophozoite; Entamoeba histolytica [Bruchhaus 1996]
- tuber; Solanum tuberosum [Kruger 1987, Kruger 1988, Stitt 1989]
- tuber (mature); Solanum tuberosum [Rowntree 1992, Teramoto 2000]

Variants:
- construction of transgenic tobacco plants, functionally overexpressing the recombinant enzyme, show decrease in biomass formation, but no dramatic physiological or morphological alterations, and no significant reduction of seed production, endogenous plant enzyme activity EC 2.7.1.11 is not reduced, increased usage of storage starch; Giardia intestinalis [Wood 2002]
- H415A (site-directed mutagenesis, reduced activity, increased Km for fructose 6-phosphate and decreased Km for diphosphate); Entamoeba histolytica [Deng 2000]
- H416A (site-directed mutagenesis, reduced activity, slightly increased Km for fructose 6-phosphate); Entamoeba histolytica [Deng 2000]
- K408A (site-directed mutagenesis, activity , decreased Km for diphosphate); Entamoeba histolytica [Deng 2000]
- M249A (site-directed mutagenesis, reduced activity and increased Km-value for fructose 6-phosphate compared to wild-type); Entamoeba histolytica [Wang 1998]
- M249I (site-directed mutagenesis, highly reduced activity, increased Km-value for fructose 6-phosphate compared to wild-type); Entamoeba histolytica [Wang 1998]
- M249L (site-directed mutagenesis, highly reduced activity and increased Km-value for fructose 6-phosphate compared to wild-type); Entamoeba histolytica [Wang 1998]
- R377A (site-directed mutagenesis, increased Km values for fructose 6-phosphate and diphosphate); Entamoeba histolytica [Deng 2000]
- R405A (site-directed mutagenesis, increased activity, kinetic properties similar to the wild-type); Entamoeba histolytica [Deng 2000]
- R423A (site-directed mutagenesis, decrease of kcat by 10000fold, 10fold increased Km for diphosphate, 126fold increased Km for fructose 6-phosphate); Entamoeba histolytica [Deng 2000]
- S392A (site-directed mutagenesis, activity and kinetic properties similar to the wild-type); Entamoeba histolytica [Deng 2000]
- Y420A (site-directed mutagenesis, reduced activity, increased Km values for fructose 6-phosphate and diphosphate); Entamoeba histolytica [Deng 2000]
- Y420F (site-directed mutagenesis, reduced activity, increased Km for fructose 6-phosphate, decreased Km for diphosphate); Entamoeba histolytica [Deng 2000]
- Y420H (site-directed mutagenesis, reduced activity, increased Km values for fructose 6-phosphate and diphosphate); Entamoeba histolytica [Deng 2000]

Subunits:
- dimer-monomer mixture might exist; Ananas comosus [Tripodi 1997]
- recombinant mutants, SDS-PAGE; Entamoeba histolytica [Wang 1998]
- x * 43243, deduced amino acid sequence; Propionibacterium freudenreichii [Ladror 1991]
- x * 45000, SDS-PAGe, x * 44700, calculated; Xanthomonas campestris pv. campestris [Frese 2014]
- x * 47580, DNA sequence determination; Entamoeba histolytica [Bruchhaus 1996]
- x * 63200 + x * 58000, the enzyme exists as dimer, tetramer or octamer, fructose 2,6-bisphosphate influences this aggregation state; Saccharum hybrid cultivar [Groenewald 2007]
- dimer (1 * 80000 + 1 * 90000, SDS-PAGE); Triticum aestivum [Mahajan 1989]
- dimer (2 * 37000, SDS-PAGE); Dictyoglomus thermophilum [Ding 1999]
- dimer (2 * 45000, SDS-PAGE); Toxoplasma gondii [Peng 1992]
- dimer (2 * 48000, SDS-PAGE); Propionibacterium freudenreichii subsp. shermanii [O'Brien 1975]
- dimer (2 * 61500, SDS-PAGE); Ananas comosus [Tripodi 1997]
- dimer (consists of alpha- and beta-subunits, which encoded by PFPa and PFPbeta genes, respectively); Saccharum spontaneum [Alamsyah 2020]
- heterotetramer (2 * 67700 + 2 * 61100, SDS-PAGE); Zea mays [Guo 2012]
- homodimer (2 * 45000, SDS-PAGE); Methylococcus capsulatus [Reshetnikov 2008]
- homohexamer (6 * 45000, SDS-PAGE); Methylosinus trichosporium [Rozova 2012]
- homotetramer (4 * 43000, SDS-PAGE); Methylobacterium nodulans [Rozova 2012]
- homotetramer (4 * 44500, calculated from amino acid sequence); Methylotuvimicrobium alcaliphilum [Rozova 2010]
- homotetramer (4 * 45000, SDS-PAGE); Methylotuvimicrobium alcaliphilum [Rozova 2010]
- monomer (1 * 100000, SDS-PAGE); Oryza sativa [Enomoto 1992]
- monomer (1 * 64000, SDS-PAGE); Giardia intestinalis [Li 1995]
- monomer (1 * 67000, SDS-PAGE); Hexamita inflata [Phillips 1997]
- octamer (4 * 60000 + 4 * 66000, SDS-PAGE); Brassica nigra [Theodorou 1996]
- octamer (4 * 66000, alpha-subunit, + 4 * 60000, beta-subunit, SDS-PAGE); Musa cavendishii [Turner 2003]
- oligomer (x * 55700 + x * 58000, urea-SDS-PAGE); Solanum tuberosum [Kruger 1988]
- oligomer (x * 64000 + x * 68000, SDS-PAGE); Solanum lycopersicum [Kobayashi 1992]
- tetramer; Daucus carota [Kruger 1987]
- tetramer (2 * 60000 + 2 * 65000-67000, alpha2-beta2, SDS-PAGE); Daucus carota [Wong 1988]
- tetramer (2 * 65000 + 2 * 60000, SDS-PAGE); Solanum tuberosum [Kruger 1987]
- tetramer (4 * 37000, SDS-PAGE); Thermoproteus tenax [Siebers 2001]
- tetramer (4 * 51000, SDS-PAGE); Naegleria fowleri [Mertens 1993]

References:
[Ashihara 1984] Ashihara, H.; Stupavska, S. Comparison of activities and properties of pyrophosphate- and adenosine triphosphate-dependent phosphofructokinases of black gram (Phaseolus mungo) seeds (1984), J. Plant Physiol., 116, 241-252.
[Reeves 1974] Reeves, R.E.; South, D.J.; Blytt, H.J.; Warren, L.G. Pyrophosphate:D-fructose 6-phosphate 1-phosphotransferase. A new enzyme with the glycolytic function of 6-phosphofructokinase (1974), J. Biol. Chem., 249, 7737-7741.
[Alves 2001] Alves, A.M.; Euverink, G.J.; Santos, H.; Dijkhuizen, L. Different physiological roles of ATP- and PP(i)-dependent phosphofructokinase isoenzymes in the methylotrophic actinomycete Amycolatopsis methanolica (2001), J. Bacteriol., 183, 7231-7240.
[Turner 2003] Turner, W.L.; Plaxton, W.C. Purification and characterization of pyrophosphate- and ATP-dependent phosphofructokinases from banana fruit (2003), Planta, 217, 113-121.
[Reeves 1976] Reeves, R.E.; Serrano, R.; South, D.J. 6-Phosphofructokinase (pyrophosphate). Properties of the enzyme from Entamoeba histolytica and its reaction mechanism (1976), J. Biol. Chem., 251, 2958-2962.
[Mertens 1993] Mertens, E.; De Jonckheere, J.; Van Schaftingen, E. Pyrophosphate-dependent phosphofructokinase from the amoeba Naegleria fowleri, an AMP-sensitive enzyme (1993), Biochem. J., 292, 797-803.
[Peng 1992] Peng, Z.Y.; Mansour, T.E. Purification and properties of a pyrophosphate-dependent phosphofructokinase from Toxoplasma gondii (1992), Mol. Biochem. Parasitol., 54, 223-230.
[Kowalczyk 1987] Kowalczyk, S. The characteristics of pyrophosphate: D-D-fructose-6-phosphate 1-phosphotransferases from Sansevieria trifasciata leaves and Phaseolus coccineus stems (1987), Acta Biochim. Pol., 34, 253-268.
[Botha 1986] Botha, F.C.; Small, J.G.C.; De Vries, C. Isolation and characterization of pyrophosphate:D-D-fructose-6-phosphate 1-phosphotransferase from cucumber seeds (1986), Plant Cell Physiol., 27, 1285-1295.
[Kowalczyk 1984] Kowalczyk, S.; Januszewska, B.; Cymerska, E.; Maslowski, P. The occurence of inorganic pyrophosphate;D-D-fructose-6-phosphate 1-phosphotransferase in higher plants. I. Initial characterization of partially purified enzyme from Sanseviera trifasciata leaves (1984), Physiol. Plant., 60, 31-37.
[Pollack 1986] Pollack, J.D.; Williams, M.V. PPi-dependent phosphofructotransferase (phosphofructokinase) activity in the mollicutes (mycoplasma) Acholeplasma laidlawii (1986), J. Bacteriol., 165, 53-60.
[O'Brien 1975] O'Brien, W.E.; Bowien, S.; Wood, H.G. Isolation and characterization of a pyrophosphate-dependent phosphofructokinase from Propionibacterium shermanii (1975), J. Biol. Chem., 250, 8690-8695.
[Pfleiderer 1980] Pfleiderer, C.; Klemme, J.H. Pyrophosphate-dependent D-D-fructose-6-phosphate-phosphotransferase in Rhodospirillaceae (1980), Z. Naturforsch. C, 35c, 229-238.
[Bertagnolli 1986] Bertagnolli, B.L.; Younathan, E.S.; Voll, R.J.; Pittman, C.E.; Cook, P.F. Carbohydrate substrate specificity of bacterial and plant pyrophosphate-dependent phosphofructokinases (1986), Biochemistry, 25, 4674-4681.
[Kombrink 1984a] Kombrink, E.; Kruger, N.J. Inhibition by metabolic intermediates of pyrophosphate:D-fructose 6-phosphate phosphotransferase from germinating castor bean endosperm (1984), Z. Pflanzenphysiol., 114, 443-453.
[Wieland Carnal 1979] Wieland Carnal, N.; Black, C.C. Pyrophosphate-dependent 6-phosphofructokinase, a new glycolytic enzyme in pineapple leaves (1979), Biochem. Biophys. Res. Commun., 86, 20-26.
[Rowntree 1992] Rowntree, E.G.; Kruger, N.J. Inhibition of pyrophosphate:D-fructose-6-phosphate 1-phosphotransferase by imidodiphosphate (1992), Plant Sci., 86, 183-189.
[Kombrink 1984b] Kombrink, E.; Kruger, N.J.; Beevers, H. Kinetic properties of pyrophosphate:D-fructose-6-phosphate phosphotransferase from germinating castor bean endosperm (1984), Plant Physiol., 74, 395-401.
[Macdonald 1986] Macdonald, F.D.; Preiss, J. The subcellular location and characteristics of pyrophosphate-D-fructose-6-phosphate 1-phosphotransferase from suspension cultured cells of soybean (1986), Planta, 167, 240-245.
[Botha 1987] Botha, F.C.; Small, J.G.C.; Burger, A.L. Characterization of pyrophosphate dependent phosphofructokinase from germinating bean seeds (1987), Plant Sci., 51, 151-157.
[Kruger 1987] Kruger, N.J.; Dennis, D.T. Molecular properties of pyrophosphate:D-fructose-6-phosphate phosphotransferase from potato tuber (1987), Arch. Biochem. Biophys., 256, 273-279.
[Wong 1988] Wong, J.H.; Kang, T.; Buchanan, B.B. A novel pyrophosphate D-fructose-6-phosphate 1-phosphotransferase from carrot roots. Relation to PFK from the same source (1988), FEBS Lett., 238, 405-410.
[Kruger 1988] Kruger, N.J.; Hammond, J.B.W. Molecular comparison of pyrophosphate- and ATP-dependent D-fructose 6-phosphate 1-phosphotransferase from potato tuber (1988), Plant Physiol., 86, 645-648.
[Enomoto 1992] Enomoto, T.; Ohyama, H.; Kodama, M. Purification and characterization of pyrophosphate: D-D-fructose 6-phosphate 1-phosphotransferase from rice seedlings (1992), Biosci. Biotechnol. Biochem., 56, 251-255.
[Kobayashi 1992] Kobayashi, M.; Funane, K.; Ohya, S.; Torikoshi, H.; Kurogi, M.; Ishiuchi, D. Pyrophosphate-dependent phosphofructokinase: its oligomeric froms in mature green tomato fruit (1992), Biosci. Biotechnol. Biochem., 56, 54-57.
[Mahajan 1989] Mahajan, R.; Singh, R. Properties of pyrophosphate:D-fructose-6-phosphate phosphotransferase from endosperm of developing wheat (Triticum aestivum L.) grains (1989), Plant Physiol., 91, 421-426.
[Stitt 1989] Stitt, M. Product inhibition of potato tuber pyrophosphate:D-fructose-6-phosphate phosphotransferase by phosphate and pyrophosphate (1989), Plant Physiol., 89, 628-633.
[Anderson 1982] Anderson, R.L.; Sabularse, D.C. Inorganic pyrophosphate: D-D-fructose-6-phosphate 1-phosphotransferase from mung bean (1982), Methods Enzymol., 90, 91-97.
[Ladror 1991] Ladror, U.S.; Gollapudi, L.; Tripathi, R.L.; Latshaw, S.P.; Kemp, R.G. Cloning, sequencing, and expression of pyrophosphate-dependent phosphofructokinase from Propionibacterium freudenreichii (1991), J. Biol. Chem., 266, 16550-16555.
[Li 1995] Li, Z.; Phillips, N.F.B. Pyrophosphate-dependent phosphofructokinase from Giardia lamblia: purification and characterization (1995), Protein Expr. Purif., 6, 319-328.
[Phillips 1995] Phillips, N.F.; Li, Z. Kinetic mechanism of pyrophosphate-dependent phosphofructokinase from Giardia lamblia (1995), Mol. Biochem. Parasitol., 73, 43-51.
[Theodorou 1996] Theodorou, M.E.; Plaxton, W.C. Purification and characterization of pyrophosphate-dependent phosphofructokinase from phosphate-starved Brassica nigra suspension cells (1996), Plant Physiol., 112, 343-351.
[Bruchhaus 1996] Bruchhaus, I.; Jacobs, T.; Denart, M.; Tannich, E. Pyrophosphate-dependent phosphofructokinase of Entamoeba histolytica: molecular cloning, recombinant expression and inhibition by pyrophosphate analogs (1996), Biochem. J., 316, 57-63.
[Phillips 1997] Phillips, N.F.B.; Li, Z.; Lindmark, D.G. Isolation of a pyrophosphate-dependent phosphofructokinase from Hexamita inflata (1997), Mol. Biochem. Parasitol., 90, 377-380.
[Tripodi 1997] Tripodi, K.E.J.; Podesta, F.E. Purification and structural and kinetic characterization of the pyrophosphate:fructose-6-phosphate 1-phosphotransferase from the Crassulacean acid metabolism plant, pineapple (1997), Plant Physiol., 113, 779-786.
[Wang 1998] Wang, X.; Deng, Z.; Kemp, R.G. An essential methionine residue involved in substrate binding by phosphofructokinases (1998), Biochem. Biophys. Res. Commun., 250, 466-468.
[Ding 1999] Ding, Y.H.; Ronimus, R.S.; Morgan, H.W. Purification and properties of the pyrophosphate-dependent phosphofructokinase from Dictyoglomus thermophilum Rt46 B.1 (1999), Extremophiles, 3, 131-137.
[Deng 2000] Deng, Z.; Wang, X.; Kemp, R.G. Site-directed mutagenesis of the fructose 6-phosphate binding site of the pyrophosphate-dependent phosphofructokinase of Entamoeba histolytica (2000), Arch. Biochem. Biophys., 380, 56-62.
[Teramoto 2000] Teramoto, M.; Koshiishi, C.; Ashihara, H. Wound-induced respiration and pyrophosphate:fructose-6-phosphate phosphotransferase in potato tubers (2000), Z. Naturforsch. C, 55, 953-956.
[Theodorou 2001] Theodorou, M.E.; Kruger, N.J. Physiological relevance of fructose 2,6-bisphosphate in the regulation of spinach leaf pyrophosphate:fructose 6-phosphate 1-phosphotransferase (2001), Planta, 213, 147-157.
[Arimoto 2002] Arimoto, T.; Ansai, T.; Yu, W.; Turner, A.J.; Takehara, T. Kinetic analysis of PPi-dependent phosphofructokinase from Porphyromonas gingivalis (2002), FEMS Microbiol. Lett., 207, 35-38.
[Siebers 2001] Siebers, B.; Hensel, R. Pyrophosphate-dependent phosphofructokinase from Thermoproteus tenax (2001), Methods Enzymol., 331, 54-62.
[Wood 2002] Wood, S.M.; King, S.P.; Kuzma, M.M.; Blakeley, S.D.; Newcomb, W.; Dennis, D.T. Pyrophosphate-dependent fructose-6-phosphate 1-phosphotransferase overexpression in transgenic tobacco: physiological and biochemical analysis of source and sink tissues (2002), Can. J. Bot., 80, 983-992.
[Podesta 2003] Podesta, F.E.; Plaxton, W.C. Fluorescence study of ligand binding to potato tuber pyrophosphate-dependent phosphofructokinase: evidence for competitive binding between fructose-1,6-bisphosphate and fructose-2,6-bisphosphate (2003), Arch. Biochem. Biophys., 414, 101-107.
[Saavedra 2005] Saavedra, E.; Encalada, R.; Pineda, E.; Jasso-Chavez, R.; Moreno-Sanchez, R. Glycolysis in Entamoeba histolytica. Biochemical characterization of recombinant glycolytic enzymes and flux control analysis (2005), FEBS J., 272, 1767-1783.
[Costa dos Santos 2003] Costa dos Santos, A.; Seixas da-Silva, W.; de Meis, L.; Galina, A. Proton transport in maize tonoplasts supported by fructose-1,6-bisphosphate cleavage. Pyrophosphate-dependent phosphofructokinase as a pyrophosphate-regenerating system (2003), Plant Physiol., 133, 885-892.
[Ferreyra 2006] Ferreyra, M.L.; Perotti, V.; Figueroa, C.M.; Garran, S.; Anderson, P.C.; Vazquez, D.; Iglesias, A.A.; Podesta, F.E. Carbohydrate metabolism and fruit quality are affected in frost-exposed Valencia orange fruit (2006), Physiol. Plant., 128, 224-236.
[Lim 2007] Lim, H.M.; Cho, J.I.; Lee, S.; Cho, M.H.; Bhoo, S.H.; An, G.; Hahn, T.R.; Jeon, J.S. Identification of a 20-bp regulatory element of the Arabidopsis pyrophosphate:fructose-6-phosphate 1-phosphotransferase alpha2 gene that is essential for expression (2007), Plant Cell Rep., 26, 683-692.
[Kovacs 2007] Kovacs, G.; Sorvari, S.; Scott, P.; Toldi, O. Pyrophosphate:fructose 6-phosphate 1-phosphotransferase is involved in the mobilization of sugar reserves in the taproots of cold- and drought-stressed carrot plants (2007), Acta Agron. Hung., 55, 71-82.
[Groenewald 2007] Groenewald, J.H.; Botha, F.C. Molecular and kinetic characterisation of sugarcane pyrophosphate: fructose-6-phosphate 1-phosphotransferase and its possible role in the sucrose accumulation phenotype (2007), Funct. Plant Biol., 34, 517-525.
[Groenewald 2008] Groenewald, J.H.; Botha, F.C. Down-regulation of pyrophosphate: fructose 6-phosphate 1-phosphotransferase (PFP) activity in sugarcane enhances sucrose accumulation in immature internodes (2008), Transgenic Res., 17, 85-92.
[Reshetnikov 2008] Reshetnikov, A.S.; Rozova, O.N.; Khmelenina, V.N.; Mustakhimov, I.I.; Beschastny, A.P.; Murrell, J.C.; Trotsenko, Y.A. Characterization of the pyrophosphate-dependent 6-phosphofructokinase from Methylococcus capsulatus Bath (2008), FEMS Microbiol. Lett., 288, 202-210.
[Lim 2009] Lim, H.; Cho, M.H.; Jeon, J.S.; Bhoo, S.H.; Kwon, Y.K.; Hahn, T.R. Altered expression of pyrophosphate: fructose-6-phosphate 1-phosphotransferase affects the growth of transgenic Arabidopsis plants (2009), Mol. Cells, 27, 641-649.
[van der Merwe 2010] van der Merwe, M.J.; Groenewald, J.H.; Stitt, M.; Kossmann, J.; Botha, F.C. Downregulation of pyrophosphate: D-fructose-6-phosphate 1-phosphotransferase activity in sugarcane culms enhances sucrose accumulation due to elevated hexose-phosphate levels (2010), Planta, 231, 595-608.
[Rozova 2012] Rozova, O.N.; Khmelenina, V.N.; Trotsenko, Y.A. Characterization of recombinant PPi-dependent 6-phosphofructokinases from Methylosinus trichosporium OB3b and Methylobacterium nodulans ORS 2060 (2012), Biochemistry (Moscow), 77, 288-295.
[Mutuku 2012] Mutuku, J.; Nose, A. High activities and mRNA expression of pyrophosphate-fructose-6-phosphate-phosphotransferase and 6-phosphofructokinase are induced as a response to Rhizoctonia solani infection in rice leaf sheaths (2012), Physiol. Mol. Plant Pathol., 77, 41-51.
[Guo 2012] Guo, X.; Ronhovde, K.; Yuan, L.; Yao, B.; Soundararajan, M.P.; Elthon, T.; Zhang, C.; Holding, D.R. Pyrophosphate-dependent fructose-6-phosphate 1-phosphotransferase induction and attenuation of Hsp gene expression during endosperm modification in quality protein maize (2012), Plant Physiol., 158, 917-929.
[Rozova 2010] Rozova, O.N.; Khmelenina, V.N.; Vuilleumier, S.; Trotsenko, Y.A. Characterization of recombinant pyrophosphate-dependent 6-phosphofructokinase from halotolerant methanotroph Methylomicrobium alcaliphilum 20Z (2010), Res. Microbiol., 161, 861-868.
[Frese 2014] Frese, M.; Schatschneider, S.; Voss, J.; Vorhoelter, F.J.; Niehaus, K. Characterization of the pyrophosphate-dependent 6-phosphofructokinase from Xanthomonas campestris pv. campestris (2014), Arch. Biochem. Biophys., 546, 53-63.
[Mustroph 2013] Mustroph, A.; Stock, J.; Hess, N.; Aldous, S.; Dreilich, A.; Grimm, B. Characterization of the phosphofructokinase gene family in rice and its expression under oxygen deficiency stress (2013), Front. Plant Sci., 4, 125.
[Lim 2014] Lim, H.; Cho, M.; Bhoo, S.; Hahn, T. Pyrophosphate: Fructose-6-phosphate 1-phosphotransferase is involved in the tolerance of Arabidopsis seedlings to salt and osmotic stresses (2014), In Vitro Cell. Dev. Biol. Plant, 50, 84-91.
[Qin 2014] Qin, Q.; Kaas, Q.; Wu, W.; Lin, F.; Lai, Q.; Zhu, Z. Characterisation of the subunit genes of pyrophosphate-dependent phosphofructokinase from loquat (Eriobotrya japonica Lindl.) (2014), Tree Genet. Genomes, 10, 1465-1476.
[Garschagen 2020] Garschagen, L.S.; Franke, T.; Deppenmeier, U. An alternative pentose phosphate pathway in human gut bacteria for the degradation of C5 sugars in dietary fibers (2020), FEBS J., 288, 1839-1858 .
[Alamsyah 2020] Alamsyah, F.; Widyasari, W.; Suhandono, S. Characterization of pyrophosphate-dependent phosphofructokinase alpha-subunit gene from sugarcane showing gene without intron (2020), IOP Conf. Ser. Earth Environ. Sci., 457, 012078 .
[Koendjbiharie 2020] Koendjbiharie, J.G.; Hon, S.; Pabst, M.; Hooftman, R.; Stevenson, D.M.; Cui, J.; Amador-Noguez, D.; Lynd, L.R.; Olson, D.G.; van Kranenburg, R. The pentose phosphate pathway of cellulolytic clostridia relies on 6-phosphofructokinase instead of transaldolase (2020), J. Biol. Chem., 295, 1867-1878 .
[Nguyen 2020] Nguyen, A.D.; Nam, G.; Kim, D.; Lee, E.Y. Metabolic role of pyrophosphate-linked phosphofructokinase pfk for C1 assimilation in Methylotuvimicrobium alcaliphilum 20Z (2020), Microb. Cell Fact., 19, 131 .